malachite green
Carassius auratus, Comparative Toxicogenomics Database, MeSH C005095

Interactions in context:
- malachite green inhibits the reaction [Estradiol results in increased activity of ESR1 protein] (PMID 18980245)
